Text mining of the figure suggests these Homo sapiens genes: PMEPA1, MSMB, TERT, CLDN11, KLK3, FGF10, AR, ITGA6, NKX3-1, NGFR, URI1

Caption: The IPA Upstream Regulator tool was used to identify potential upstream regulators based on the statistical significance of genes in the gene list that function downstream of this regulator. The top 5 upstream regulators identified were flufenamic acid, androgen receptor (AR), cadmium chloride, prostate transmembrane protein, androgen induced 1 (PMEPA1), and prefoldin-like chaperone (URI1). Upstream regulators (red); upstream regulator and on the gene list (purple shading); genes from the gene list (blue).
Paper: In Silico Functional Pathway Annotation of 86 Established Prostate Cancer Risk Variants. Lenora W. M. Loo, et al. PLoS One. 2015;10(2):e0117873. PMC4320069, Fig 4
Pathway figure: In Silico Functional Pathway Annotation of 86 Established Prostate Cancer Risk Variants
